A pathway in Rattus norvegicus.

How the pathway is wired (the order is not curated; it follows the arrows of the diagram):
1. Gna13 -> Arhgef1
2. Arhgef1 -> Rhoa
3. Rhoa -> Rtkn:Pkn1:Rhpn2:Mybph:Cit:Rock1:Rock2 complex
4. Rhoa -> Diaph1 + Pip4k2a
5. Rhoa -> Activated Rho A (with Pik3r2)
6. Rtkn:Pkn1:Rhpn2:Mybph:Cit:Rock1:Rock2 complex -> Contraction & Actin-Myosin Interaction, Focal Adhesion Stress Fiber Contraction (with (Ppp1cb, Myl1); dashed line)
7. Diaph1 -> Mk1 (Pgpep1) (dashed line)
8. Mk1 (Pgpep1) -> Actin Polymerization (dashed line)
9. Activated Rho A -> (Arhgdib, ARHGDIG)
10. (Arhgdib, ARHGDIG) -> Cdc42
11. Cdc42 -> Tnk2
12. Cdc42 -> (Wasl, Was)
13. Cdc42 -> Iqgap2:Iqgap1:Pik3cd:LOC100910021:Pak3:Map3k4:AABR07037536.1:Rps6kb1 complex
14. Cit -> Cytokinesis (dashed line)
15. Pip4k2a -> Actin Polymerization (dashed line)
16. Cyfip1 -> Membrane Ruffling (dashed line)
17. Sh3rf1 -> Mapk10
18. Mapk10 -> Anti-Apoptotic
19. ARHGDIG -> Rac1
20. Rac1 -> (Cyfip1, Sh3rf1, Pip4k2a)
21. Rac1 -> Limk1 (dashed line)
22. Rac1 -> Iqgap2:Iqgap1:Pik3cd:LOC100910021:Pak3:Map3k4:AABR07037536.1:Rps6kb1 complex
23. Limk1 -> CFL1
24. Was -> AABR07013776.1
25. AABR07013776.1 -> Actin Polymerization Filopodia Formation (dashed line)
26. Pak3 -> Stress Fiber Disappearance (dashed line)
27. (Cfl2, CFL1) -| Disassembly of Actin (dashed line)
28. Iqgap2 -> Actin Reorganization Cell-Cell Adhesion

Members (38): Rtkn, Pkn1, Cfl2, Rhpn2, Rhoa, Pgpep1, Arhgef1, Cyfip1, Gna13, Iqgap2, Iqgap1, Pik3cd, Arhgdib, LOC100910021, Sh3rf1, Limk1, Mybph, Rac1, Tnk2, Pak3, Pip4k2a, Mapk10, AABR07013776.1, Wasl, Pik3r2, Ppp1cb, Was, Map3k4, Myl1, Cit, Arhgdig, Rock1, Diaph1, AABR07037536.1, Cdc42, Rps6kb1, Rock2, Cfl1

Pathway name: G13 signaling pathway
Rattus norvegicus pathway, WikiPathways WP520
This pathway was inferred from Homo sapiens pathway WP524 (r95116)] with a 94.0% conversion rate.
Classified as: G protein mediated signaling pathway; G protein mediated signaling pathway via Galpha12/Galpha13 family

The G13 subunit is an alpha unit of heterotrimeric G proteins that regulates cell processes through the use of guanine nucleotide exchange factors. G13 regulates actin cytoskeletal remodeling in cells and is essential for receptor tyrosine kinase-induced migration of fibroblast and endothelial cells.

Source: Wikipedia

References:
- Neves SR et al. (2002) G protein pathways. Science. PMID 12040175